Candidate Homo sapiens genes, from OCR of the figure and alias matching: GALE

Caption: Predicted alternative metabolic paths in the glycolysis pathway. The compound (D-glucose-1-P) highlighted in gold represents the predicted alternative path to the final product (pyruvate).
Paper: Computational Identification of Metabolic Pathways of Plasmodium falciparum using the k-Shortest Path Algorithm. Jelili Oyelade, et al. Int J Genomics. 2019;2019:1750291. PMC6791207, Figure 4
Pathway figure: Predicted alternative metabolic paths in the glycolysis pathway
